One subsystem of iECO26_1355, a genome-scale metabolic model of Escherichia coli O26:H11 str. 11368: 23 reactions and 24 genes.

reaction | equation | compartment | EC | gene rule | PMID
3-deoxy-D-arabino-heptulosonate 7-phosphate synthetase | D-Erythrose 4-phosphate + H2O + Phosphoenolpyruvate → 2-Dehydro-3-deoxy-D-arabino-heptonate 7-phosphate + Phosphate | cytosol | 2.5.1.54 | aroF [ECO26_3643] or aroG [ECO26_0808] or aroH [ECO26_2433] | -
3-dehydroquinate synthase | 2-Dehydro-3-deoxy-D-arabino-heptonate 7-phosphate → 3-Dehydroquinate + Phosphate | cytosol | 4.2.3.4 | aroB [ECO26_4477] | -
3-dehydroquinate dehydratase, irreversible | 3-Dehydroquinate → 3-Dehydroshikimate + H2O | cytosol | 4.2.1.10 | aroD [ECO26_2421] | -
Shikimate dehydrogenase | 3-Dehydroshikimate + H+ + NADPH ⇌ NADP+ + Shikimate | cytosol | 1.1.1.25, 1.1.1.282 | ydiB [ECO26_2420] or aroE [ECO26_4383] | -
Shikimate kinase | ATP + Shikimate → ADP + H+ + Shikimate 5-phosphate | cytosol | 2.7.1.71 | aroK [ECO26_4478] or aroL [ECO26_0421] | -
3-phosphoshikimate 1-carboxyvinyltransferase | Phosphoenolpyruvate + Shikimate 5-phosphate ⇌ 5-O-(1-Carboxyvinyl)-3-phosphoshikimate + Phosphate | cytosol | 2.5.1.19 | aroA [ECO26_1034] | -
Chorismate synthase | 5-O-(1-Carboxyvinyl)-3-phosphoshikimate → Chorismate + Phosphate | cytosol | 4.2.3.5 | aroC [ECO26_3317] | -
Anthranilate synthase | Chorismate + L-Glutamine → Anthranilate + L-Glutamate + H+ + Pyruvate | cytosol | 4.1.3.27 | trpD [ECO26_1828] and trpE [ECO26_1829] | -
Acetyl-CoA:anthranilate acetyltransferase | Acetyl-CoA + Anthranilate → N-Acetylanthranilate + CoA | cytosol | - | nhoA [ECO26_2062] | -
Anthranilate phosphoribosyltransferase | Anthranilate + 5-Phospho-alpha-D-ribose 1-diphosphate → Diphosphate + N-(5-Phospho-D-ribosyl)anthranilate | cytosol | 2.4.2.18 | trpD [ECO26_1828] | -
Phosphoribosylanthranilate isomerase (irreversible) | N-(5-Phospho-D-ribosyl)anthranilate → 1-(2-Carboxyphenylamino)-1-deoxy-D-ribulose 5-phosphate | cytosol | 5.3.1.24 | trpC [ECO26_1827] | -
Indole-3-glycerol-phosphate synthase | 1-(2-Carboxyphenylamino)-1-deoxy-D-ribulose 5-phosphate + H+ → C'-(3-Indolyl)-glycerol 3-phosphate + CO2 + H2O | cytosol | 4.1.1.48 | trpC [ECO26_1827] | -
Tryptophan synthase (indoleglycerol phosphate) | C'-(3-Indolyl)-glycerol 3-phosphate + L-Serine → Glyceraldehyde 3-phosphate + H2O + L-Tryptophan | cytosol | 4.2.1.20 | trpA [ECO26_1825] and trpB [ECO26_1826] | -
Tryptophanase (L-tryptophan) | H2O + L-Tryptophan ⇌ Indole + Ammonium + Pyruvate | cytosol | 4.1.99.1 | tnaA [ECO26_4874] | -
Tryptophan synthase (indole) | Indole + L-Serine → H2O + L-Tryptophan | cytosol | 4.2.1.122, 4.2.1.20 | trpA [ECO26_1825] and trpB [ECO26_1826] | -
Tryptophan synthase (indoleglycerol phosphate) | C'-(3-Indolyl)-glycerol 3-phosphate → Glyceraldehyde 3-phosphate + Indole | cytosol | 4.1.2.8, 4.2.1.20 | trpA [ECO26_1825] and trpB [ECO26_1826] | -
Phenylalanine transaminase | 2-Oxoglutarate + L-Phenylalanine ⇌ L-Glutamate + Phenylpyruvate | cytosol | 2.6.1.57, 2.6.1.5, 2.6.1.9, 2.6.1.1 | tyrB [ECO26_5170] or aspC [ECO26_1055] or ilvE [ECO26_4816] | -
Tyrosine transaminase | 2-Oxoglutarate + L-Tyrosine ⇌ 3-(4-Hydroxyphenyl)pyruvate + L-Glutamate | cytosol | 2.6.1.57, 2.6.1.5, 2.6.1.9, 2.6.1.1 | tyrB [ECO26_5170] or aspC [ECO26_1055] | -
Chorismate mutase | Chorismate → Prephenate | cytosol | 5.4.99.5 | pheA [ECO26_3641] or tyrA [ECO26_3642] | -
Prephenate dehydrogenase | NAD+ + Prephenate → 3-(4-Hydroxyphenyl)pyruvate + CO2 + NADH | cytosol | 1.3.1.12 | tyrA [ECO26_3642] | -
Prephenate dehydratase | H+ + Prephenate → CO2 + H2O + Phenylpyruvate | cytosol | 4.2.1.91, 4.2.1.51 | pheA [ECO26_3641] | -
Quinate dehydrogenase | NAD+ + Quinate ⇌ 3-Dehydroquinate + 2 H+ + NADH | cytosol | 1.1.1.24, 1.1.1.282 | ydiB [ECO26_2420] | -
Phospho-L-tyrosine phosphatase (periplasmic) | H2O + Phosphotyrosine → Phosphate + L-Tyrosine | periplasm | - | aphA [ECO26_5172] | -

Genes: nhoA, trpD, trpE, pheA, tyrA, aroC, aroB, aroD, aroF, aroG, aroH, trpC, tyrB, aspC, ilvE, ydiB, aroE, aroK, aroL, aroA, tnaA, trpA, trpB, aphA

Subsystem: Tyrosine, Tryptophan, and Phenylalanine Metabolism